RHEA:81427: 2-hydroxyethane-1-sulfonate + AH2 = ethanol + sulfite + A + H(+)

Left side:
- 2-hydroxyethane-1-sulfonate [isethionate]: CHEBI:61904; formula C2H5O4S, charge -1; SMILES O=S(=O)([O-])CCO
- AH2 [hydrogen donor]: CHEBI:17499; formula H2R, charge 0; SMILES [H]*[H]
Right side:
- ethanol: CHEBI:16236; formula C2H6O, charge 0; SMILES CCO
- sulfite: CHEBI:17359; formula O3S, charge -2; SMILES O=S([O-])[O-]
- A [hydrogen acceptor]: CHEBI:13193; formula R, charge 0; SMILES *
- H(+) [hydron]: CHEBI:15378; formula H, charge 1; SMILES [H+]
Reaction SMILES (left to right): O=S(=O)([O-])CCO.[H]*[H]>>CCO.O=S([O-])[O-].*.[H+]
Status: approved, chemically balanced.

Enzymes curated in Swiss-Prot (3 proteins, 1 organisms):
- Rhodobacter capsulatus (strain ATCC BAA-309 / NBRC 16581 / SB1003): isrK, Isethionate reductase catalytic subunit beta (D5AKX4; physiological direction left-to-right; curator inference; PMID:39191391); isrD, Isethionate reductase catalytic subunit alpha (D5AKX5; physiological direction left-to-right; curator inference; PMID:39191391); isrH, Isethionate reductase iron protein (D5AKX6; physiological direction left-to-right; curator inference; PMID:39191391)

Literature: PMID:39191391
